The Nodal signaling cascade
Building an Asymmetrical Brain: The Molecular Perspective. Judith Schmitz, et al. Front Psychol. 2019;10:982. PMC6524718, Figure 4

The Nodal signaling cascade. Facilitated by Gdf1, Nodal is transmitted to the left LPM, expressing Nodal, Lefty2, and Pitx2. The protein encoded by Lefty2 suppresses the Nodal pathway in the right LPM. Pitx2 encodes a transcription factor that is involved in asymmetric morphogenesis.

Automatic matches of the figure's words to Homo sapiens gene names (unchecked): PITX2, NODAL, LEFTY2, GDF1
